beta-hexachlorocyclohexane
organism not stated, Comparative Toxicogenomics Database, MeSH C023888

Beta-hexachlorocyclohexane results in increased expression of mRNA:
- CASP3, CASP8, CASP9 (PMID 19175174)

Interactions in context:
- [Dichlorodiphenyl Dichloroethylene co-treated with beta-hexachlorocyclohexane] results in increased expression of CASP3 mRNA (PMID 19175174)
- [Dichlorodiphenyl Dichloroethylene co-treated with beta-hexachlorocyclohexane] results in increased expression of CASP8 mRNA (PMID 19175174)
- [Dichlorodiphenyl Dichloroethylene co-treated with beta-hexachlorocyclohexane] results in increased expression of CASP9 mRNA (PMID 19175174)
